Ligand: LY53857
Type: synthetic organic

Targets:
1. 5-HT2A receptor [HTR2A] (antagonist; pKi 7.6; human; PMID 8114677)
2. 5-HT2A receptor [Htr2a] (antagonist; pKi 8.5; rat; PMID 8114677)
3. 5-HT2B receptor [Htr2b] (antagonist; pKi 8.2; rat; PMID 8450835)
4. 5-HT2B receptor [HTR2B] (antagonist; pKi 8.8-9.1; human; PMID 9459568)